Organism: Homo sapiens
Category: Metabolite Pathway / Drug Action

Description
Trisalicylate-Choline (also named Choline Magnesium Trisalicylate) is a nonsteroidal anti-inflammatory drug (NSAID). It can be used to treat pain and fever. Trisalicylate-Choline can block prostaglandin synthesis by the action of inhibition of prostaglandin G/H synthase 1 and 2. Prostaglandin G/H synthase 1 and 2 catalyze the arachidonic acid to prostaglandin G2, and also catalyze prostaglandin G2 to prostaglandin H2 in the metabolism pathway. Decreased prostaglandin synthesis in many animal model's cell is caused by presence of trisalicylate-choline.

Reactions and transport
1. PC(14:0/20:4(5Z,8Z,11Z,14Z)) + Water <=> LysoPC(14:0/0:0) + Arachidonic acid; catalyst: Cytosolic phospholipase A2 beta (PLA2G4B); EC 3.1.1.4; in Cytoplasm
2. Arachidonic acid + Oxygen + NADPH => Water + NADP + 20-Hydroxyeicosatetraenoic acid; catalyst: Leukotriene-B(4) omega-hydroxylase 2 (CYP4F3); in Endoplasmic Reticulum
3. Oxygen + Arachidonic acid => 12(S)-HPETE; catalyst: Arachidonate 12-lipoxygenase, 12S-type (ALOX12); in Cytoplasm
4. 12(S)-HPETE => 12(S)-HETE; spontaneous; in Endoplasmic Reticulum
5. 12(S)-HPETE => 12-KETE; spontaneous; in Endoplasmic Reticulum
6. Oxygen + Arachidonic acid => 15(S)-HPETE; catalyst: Arachidonate 15-lipoxygenase (ALOX15); in Cytoplasm
7. 15(S)-HPETE => 5,6-Epoxytetraene; spontaneous; in Endoplasmic Reticulum
8. 5,6-Epoxytetraene => Leukotriene A4; spontaneous; in Endoplasmic Reticulum
9. Water + Leukotriene A4 => Leukotriene B4; catalyst: Leukotriene A-4 hydrolase (LTA4H); EC 3.3.2.6; in Cytoplasm
10. Oxygen + NADPH + Leukotriene B4 => Water + 20-Hydroxy-leukotriene B4 + NADP; catalyst: Leukotriene-B(4) omega-hydroxylase 1 (CYP4F2); in Endoplasmic Reticulum Membrane
11. 20-Hydroxy-leukotriene B4 => 20-Carboxy-leukotriene B4; spontaneous; in Endoplasmic Reticulum
12. Leukotriene B4 => 12-Keto-leukotriene B4; spontaneous; in Endoplasmic Reticulum Membrane
13. Leukotriene A4 + Glutathione => Leukotriene C4; catalyst: Leukotriene C4 synthase (LTC4S); EC 4.4.1.20; in Endoplasmic Reticulum Membrane
14. Water + Leukotriene C4 => Leukotriene D4 + L-Glutamic acid; catalyst: Gamma-glutamyltranspeptidase 1 (GGT1); in Cytoplasm
15. 15(S)-HPETE + 2 Glutathione => Water + Oxidized glutathione + 15(S)-HETE; catalyst: Glutathione peroxidase 1 (GPX1); EC 1.11.1.9; in Cytoplasm
16. 15(S)-HPETE + Oxygen => Water + 15H-11,12-EETA; catalyst: Cytochrome P450 2C8 (CYP2C8); EC 1.14.14.1; in Endoplasmic Reticulum Membrane
17. Oxygen + 15H-11,12-EETA => Water + 11,12,15-THETA; catalyst: Cytochrome P450 2C8 (CYP2C8); EC 1.14.14.1; in Endoplasmic Reticulum Membrane
18. 15(S)-HPETE + Oxygen => Water + 11H-14,15-EETA; catalyst: Cytochrome P450 2C8 (CYP2C8); EC 1.14.14.1; in Endoplasmic Reticulum Membrane
19. Oxygen + 11H-14,15-EETA => Water + 11,14,15-THETA; catalyst: Cytochrome P450 2C8 (CYP2C8); EC 1.14.14.1; in Endoplasmic Reticulum Membrane
20. Oxygen + Arachidonic acid => 8(S)-HPETE; catalyst: Arachidonate 15-lipoxygenase B (ALOX15B); in Cytoplasm
21. 8(S)-HPETE => 8-HETE; spontaneous; in Endoplasmic Reticulum
22. Arachidonic acid + Oxygen => Water + 20-Hydroxyeicosatetraenoic acid; catalyst: Cytochrome P450 4F8 (CYP4F8) in Endoplasmic Reticulum, Cytochrome P450 2U1 (CYP2U1), Cytochrome P450 4A11 (CYP4A11); EC 1.14.15.3; in Endoplasmic Reticulum Membrane
23. Arachidonic acid => 8-Isoprostane; spontaneous; in Endoplasmic Reticulum
24. 8-Isoprostane => 2,3-Dinor-8iso prostaglandin F1α; spontaneous; in Endoplasmic Reticulum
25. 8-Isoprostane => 2,3-Dinor-8iso prostaglandin F2α; spontaneous; in Endoplasmic Reticulum
26. Oxygen + Arachidonic acid => Water + 5,6-Epoxy-8,11,14-eicosatrienoic acid; catalyst: Cytochrome P450 2B6 (CYP2B6); EC 1.14.13.-; in Endoplasmic Reticulum Membrane
27. Water + 5,6-Epoxy-8,11,14-eicosatrienoic acid => 5,6-DHET; catalyst: Epoxide hydratase 2 (EPHX2); in Cytoplasm
28. Oxygen + Arachidonic acid => Water + 8,9-Epoxyeicosatrienoic acid; catalyst: Cytochrome P450 2B6 (CYP2B6); EC 1.14.13.-; in Endoplasmic Reticulum Membrane
29. Water + 8,9-Epoxyeicosatrienoic acid => 8,9-DiHETrE; catalyst: Epoxide hydratase 2 (EPHX2); in Cytoplasm
30. Oxygen + Arachidonic acid => Water + 5-HPETE; catalyst: Arachidonate 5-lipoxygenase (ALOX5); EC 1.13.11.34; in Cytoplasm
31. 5-HPETE + 2 Glutathione => 5-HETE + Water + Oxidized glutathione; catalyst: Glutathione peroxidase 1 (GPX1); EC 1.11.1.9; in Cytoplasm
32. 5-HETE => 5-KETE; spontaneous; in Endoplasmic Reticulum
33. Oxygen + 5-HPETE => Water + Leukotriene A4; catalyst: Arachidonate 5-lipoxygenase (ALOX5); EC 1.13.11.34; in Cytoplasm
34. Oxygen + Arachidonic acid => 19(S)-HETE + Water; catalyst: Cytochrome P450 2U1 (CYP2U1), Cytochrome P450 2J2 (CYP2J2), Cytochrome P450 2E1 (CYP2E1); in Endoplasmic Reticulum Membrane
35. Oxygen + Arachidonic acid => 12(R)-HPETE; catalyst: Arachidonate 12-lipoxygenase, 12R-type (ALOX12B); EC 1.13.11.-; in Endoplasmic Reticulum Membrane
36. 12(R)-HPETE => 12(R)-HETE; spontaneous; in Endoplasmic Reticulum
37. Oxygen + Arachidonic acid => Water + 11,12-Epoxyeicosatrienoic acid; catalyst: Cytochrome P450 2B6 (CYP2B6); EC 1.14.13.-; in Endoplasmic Reticulum Membrane
38. 11,12-Epoxyeicosatrienoic acid + Water => 11,12-DiHETrE; catalyst: Epoxide hydratase 2 (EPHX2); in Cytoplasm
39. Oxygen + Arachidonic acid => Water + 16(R)-HETE; catalyst: Cytochrome P450 2C8 (CYP2C8); EC 1.14.14.1; in Endoplasmic Reticulum Membrane
40. Oxygen + Arachidonic acid => Water + 14,15-Epoxy-5,8,11-eicosatrienoic acid; catalyst: Cytochrome P450 2B6 (CYP2B6); EC 1.14.13.-; in Endoplasmic Reticulum Membrane
41. 14,15-Epoxy-5,8,11-eicosatrienoic acid + Water => 14,15-DiHETrE; catalyst: Epoxide hydratase 2 (EPHX2); in Cytoplasm
42. 2 Oxygen + Arachidonic acid => Prostaglandin G2; catalyst: Prostaglandin G/H synthase 2 (PTGS2), Prostaglandin G/H synthase 1 (PTGS1); EC 1.14.99.1; in Endoplasmic Reticulum Membrane
43. Prostaglandin G2 => Water + Prostaglandin H2; catalyst: Prostaglandin G/H synthase 2 (PTGS2), Prostaglandin G/H synthase 1 (PTGS1); EC 1.14.99.1; in Endoplasmic Reticulum Membrane
44. Prostaglandin H2 => Thromboxane A2; catalyst: Thromboxane-A synthase (TBXAS1); EC 5.3.99.5; in Endoplasmic Reticulum Membrane
45. Thromboxane A2 => Thromboxane B2; spontaneous; in Endoplasmic Reticulum
46. Thromboxane B2 => 11-Dehydro-thromboxane B2; spontaneous; in Endoplasmic Reticulum
47. Prostaglandin H2 => Prostaglandin I2; catalyst: Prostacyclin synthase (PTGIS); EC 5.3.99.4; in Endoplasmic Reticulum Membrane
48. Prostaglandin I2 => 6-Keto-prostaglandin F1a; spontaneous; in Endoplasmic Reticulum
49. 6-Keto-prostaglandin F1a => 6-Ketoprostaglandin E1; spontaneous; in Endoplasmic Reticulum
50. Prostaglandin H2 => Prostaglandin E2; catalyst: Prostaglandin E synthase (PTGES); EC 5.3.99.3; in Endoplasmic Reticulum Membrane
51. Prostaglandin E2 + NADPH => Prostaglandin F2a + NADP; catalyst: Carbonyl reductase [NADPH] 1 (CBR1); in Cytoplasm
52. Prostaglandin E2 => Prostaglandin A2; spontaneous; in Endoplasmic Reticulum
53. Prostaglandin A2 => Prostaglandin-c2; spontaneous; in Endoplasmic Reticulum
54. Prostaglandin-c2 => Prostaglandin B2; spontaneous; in Endoplasmic Reticulum
55. Prostaglandin H2 => Prostaglandin D2; catalyst: Prostaglandin-H2 D-isomerase (PTGDS); EC 5.3.99.2; in Cytoplasm
56. Prostaglandin D2 => Prostaglandin J2; spontaneous; in Endoplasmic Reticulum
57. Prostaglandin J2 => δ-12-Prostaglandin J2; spontaneous; in Endoplasmic Reticulum
58. δ-12-Prostaglandin J2 => 15-Deoxy-d-12,14-PGJ2; spontaneous; in Endoplasmic Reticulum
59. Prostaglandin D2 + NADPH => 11-Epi-PGF2a + NADP; catalyst: Aldo-keto reductase family 1 member C3 (AKR1C3); in Cytoplasm
60. Prostaglandin H2 => Prostaglandin F2a; catalyst: Prostamide/prostaglandin F synthase (PRXL2B); EC 1.11.1.20; in Cytoplasm

Regulation
Inhibition (-): Trisalicylate-choline inhibition of Prostaglandin G/H synthase 1; Prostaglandin G/H synthase 1 (PTGS1) [Endoplasmic Reticulum]; Trisalicylate-choline [Cytosol]
Inhibition (-): Prostaglandin G/H synthase 2 (PTGS2) [Endoplasmic Reticulum]; Trisalicylate-choline inhibition of Prostaglandin G/H synthase 2; Trisalicylate-choline [Cytosol]

Linked pathways
Trisalicylate-choline inhibition of Prostaglandin G/H synthase 2; Trisalicylate-choline inhibition of Prostaglandin G/H synthase 1

Proteins
Cytochrome P450 4A11 (CYP4A11, Q02928); Aldo-keto reductase family 1 member C3 (AKR1C3, P42330); Leukotriene C4 synthase (LTC4S, Q16873); Glutathione peroxidase 1 (GPX1, P07203); Cytochrome P450 2U1 (CYP2U1, Q7Z449); Cytochrome P450 2E1 (CYP2E1, P05181); Cytochrome P450 2B6 (CYP2B6, P20813); Cytochrome P450 4F8 (CYP4F8, P98187); Cytochrome P450 2J2 (CYP2J2, P51589); Cytochrome P450 2C8 (CYP2C8, P10632); Prostaglandin-H2 D-isomerase (PTGDS, P41222); Thromboxane-A synthase (TBXAS1, P24557); Prostaglandin E synthase (PTGES, O14684); Carbonyl reductase [NADPH] 1 (CBR1, P16152); Cytosolic phospholipase A2 beta (PLA2G4B, P0C869); Prostacyclin synthase (PTGIS, Q16647); Bifunctional epoxide hydrolase 2 (EPHX2, P34913); Gamma-glutamyltranspeptidase 1 (GGT1, P19440); Leukotriene-B(4) omega-hydroxylase 2 (CYP4F3, Q08477); Leukotriene-B(4) omega-hydroxylase 1 (CYP4F2, P78329); Leukotriene A-4 hydrolase (LTA4H, P09960); Prostamide/prostaglandin F synthase (PRXL2B, Q8TBF2); Arachidonate 15-lipoxygenase (ALOX15, P16050); Arachidonate 12-lipoxygenase, 12S-type (ALOX12, P18054); Arachidonate 15-lipoxygenase B (ALOX15B, O15296); Prostaglandin G/H synthase 1 (PTGS1, P23219); Prostaglandin G/H synthase 2 (PTGS2, P35354); Arachidonate 5-lipoxygenase (ALOX5, P09917); Arachidonate 12-lipoxygenase, 12R-type (ALOX12B, O75342)

Metabolites
11,12,15-THETA; 11,12-DiHETrE; 11,12-Epoxyeicosatrienoic acid; 11,14,15-THETA; 11-Dehydro-thromboxane B2; 11-Epi-PGF2a; 11H-14,15-EETA; 12(R)-HETE; 12(R)-HPETE; 12(S)-HETE; 12(S)-HPETE; 12-KETE; 12-Keto-leukotriene B4; 14,15-DiHETrE; 14,15-Epoxy-5,8,11-eicosatrienoic acid; 15(S)-HETE; 15(S)-HPETE; 15-Deoxy-d-12,14-PGJ2; 15H-11,12-EETA; 16(R)-HETE; 19(S)-HETE; 2,3-Dinor-8iso prostaglandin F1α; 2,3-Dinor-8iso prostaglandin F2α; 20-Carboxy-leukotriene B4; 20-Hydroxy-leukotriene B4; 20-Hydroxyeicosatetraenoic acid; 5,6-DHET; 5,6-Epoxy-8,11,14-eicosatrienoic acid; 5,6-Epoxytetraene; 5-HETE; 5-HPETE; 5-KETE; 6-Keto-prostaglandin F1a; 6-Ketoprostaglandin E1; 8(S)-HPETE; 8,9-DiHETrE; 8,9-Epoxyeicosatrienoic acid; 8-HETE; 8-Isoprostane; Arachidonic acid; Glutathione; L-Glutamic acid; Leukotriene A4; Leukotriene B4; Leukotriene C4; Leukotriene D4; LysoPC(14:0/0:0); NADP; NADPH; Oxidized glutathione; Oxygen; PC(14:0/20:4(5Z,8Z,11Z,14Z)); Prostaglandin A2; Prostaglandin B2; Prostaglandin D2; Prostaglandin E2; Prostaglandin F2a; Prostaglandin G2; Prostaglandin H2; Prostaglandin I2; Prostaglandin J2; Prostaglandin-c2; Thromboxane A2; Thromboxane B2; Trisalicylate-choline; Water; δ-12-Prostaglandin J2

References
PMID 2198165, PMID 6849732, PMID 2512924, PMID 1907252, PMID 1734857, PMID 8181472, PMID 8473346, PMID 1380156, PMID 10492403, PMID 10860554, PMID 10833273, PMID 3654641, PMID 2821541, PMID 7628486, PMID 8052639, PMID 7937884, PMID 8626689, PMID 2904146, PMID 2907498, PMID 2563599, PMID 10220143, PMID 12496980, PMID 3658677, PMID 8185632

Pathway: Trisalicylate-Choline Action Pathway (SMP0000703, PW000680)